Organism: Rhizobium leguminosarum bv. trifolii (strain WSM2304)

Sub-pathway: nicotinate D-ribonucleotide from nicotinate
Step 1 of 1: Nicotinate phosphoribosyltransferase, gene pncB (Rleg2_4138), UniProt B5ZWU4, EC 6.3.4.21
  5-phospho-alpha-D-ribose 1-diphosphate + nicotinate + ATP + H2O = nicotinate beta-D-ribonucleotide + ADP + phosphate + diphosphate [RHEA:36163]
  Evidence for the pathway: by sequence model

Sub-pathway: deamido-NAD(+) from nicotinate D-ribonucleotide
Step 1 of 1: Probable nicotinate-nucleotide adenylyltransferase, gene nadD (Rleg2_3877), UniProt B5ZUE6, EC 2.7.7.18
  nicotinate beta-D-ribonucleotide + ATP + H(+) = deamido-NAD(+) + diphosphate [RHEA:22860]
  Evidence for the pathway: by sequence model

Pathway: NAD(+) biosynthesis (cofactor biosynthesis) in Rhizobium leguminosarum bv. trifolii (strain WSM2304).
